NAD+ + L-Saccharopine + H2O = NADH + L-2-Amino-adipate 6-semialdehyde + L-Glutamic acid ( Lysine degradation )

Organism: Homo sapiens
Source: INOH (Pathway Commons 12) MI0036021

Steps:

Step 1: Oxidation/reduction
Reaction: NAD+ + L-Saccharopine + H2O <=> NADH + L-2-Amino-adipate 6-semialdehyde + L-Glutamic acid
Takes place in: cell
Catalyst: AASS
Where:
  L-2-Amino-adipate 6-semialdehyde = L-allysine
Follows, from another pathway: NAD+ + L-2-Amino-adipate 6-semialdehyde + H2O = NADH + L-2-Amino-adipic acid ( Lysine degradation )

Genes (1): AASS